GP1BB (glycoprotein Ib (platelet), beta polypeptide)
Signalling relations curated in SPIKE. Organism: Homo sapiens.

Member of: GPIb (complex)